MNXR158231: Transport of HisTrpHis, Extracellular

Reaction: PMF [side 1] + Histidyl-Tryptophanyl-Histidine [side 1] = PMF [side 2] + Histidyl-Tryptophanyl-Histidine [side 2]
Mass and charge balanced. Transport between compartments.

The same reaction in each source database:
- BiGG HISTRPHISt (Transport of HisTrpHis, Extracellular): H+ [cytosol] + Histidyl-Tryptophanyl-Histidine [cytosol] = H+ [extracellular] + Histidyl-Tryptophanyl-Histidine [extracellular]
